conserved hypothetical protein (PA3919); also called ylaK

Organism: Pseudomonas aeruginosa PAO1
Location: Cytoplasmic
Specific function: ATP binding

Gene Ontology:
Function: ATP binding